Type: protein
Organism: Homo sapiens

Targets:
1. [this protein] up-regulates AATF by phosphorylation at Thr366. PMID 22909821
2. [this protein] up-regulates AGO2 by phosphorylation at Ser387. PMID 20626350
3. [this protein] up-regulates the activity of ALOX5 by phosphorylation at Ser272. PMID 11844797
4. [this protein] up-regulates BAG2 by phosphorylation at Ser20. PMID 15271996
5. [this protein] up-regulates the activity of BECN1 by phosphorylation at Ser90. PMID 25693418
6. [this protein] up-regulates the activity of CASP3 by phosphorylation. PMID 35554104
7. [this protein] up-regulates the activity of CREB1 by phosphorylation at Ser119. PMID 20626350, PMID 8887554
8. [this protein] up-regulates CREB1 by phosphorylation at Ser119. PMID 17389598
9. [this protein] up-regulates ELAVL1 by phosphorylation. PMID 20626350
10. [this protein] up-regulates ETV1 by phosphorylation. PMID 20626350
11. [this protein] up-regulates the activity of HNRNPA0 by phosphorylation at Ser84. PMID 12456657
12. [this protein] up-regulates the activity of HSPA1L by phosphorylation at Ser241. PMID 31642047
13. [this protein] up-regulates the activity of KRT20 by phosphorylation at Ser13. PMID 20724476
14. [this protein] up-regulates LIMK1 by phosphorylation at Ser323. PMID 16456544
15. [this protein] up-regulates the activity of LPCAT2 by phosphorylation at Ser34. PMID 20663880
16. [this protein] stabilizes MDM2 by phosphorylation at Ser166. PMID 15688025
17. [this protein] up-regulates PIAS1 by phosphorylation at Ser522. PMID 23202365
18. [this protein] up-regulates PLK1 by phosphorylation at Ser326. PMID 18695677
19. [this protein] up-regulates the activity of POU5F1 by phosphorylation at Ser111. PMID 32409685
20. [this protein] up-regulates SRF by phosphorylation. PMID 20626350
21. [this protein] up-regulates TCF3 by phosphorylation. PMID 20626350
22. [this protein] up-regulates the activity of TH by phosphorylation at Ser40, Ser19. PMID 11359875
23. [this protein] up-regulates the activity of TRIM29 by phosphorylation at Ser550. PMID 24469230
24. [this protein] down-regulates CDC25A by phosphorylation. PMID 17292828
25. [this protein] down-regulates the quantity of CEP131 by phosphorylation at Ser78, Ser47. PMID 26616734
26. [this protein] down-regulates the activity of ETV1 by phosphorylation at Ser191, Ser216. PMID 11551945
27. [this protein] down-regulates the activity of HSF1 by phosphorylation at Ser121. PMID 16278218
28. [this protein] down-regulates HSPB1 by phosphorylation at Ser78, Ser82, Ser15. PMID 20626350, PMID 12367505
29. [this protein] down-regulates PARN by phosphorylation at Ser557. PMID 20932473
30. [this protein] down-regulates the activity of PDE4A by phosphorylation at Ser152. PMID 21323643
31. [this protein] down-regulates the activity of RCSD1 by phosphorylation at Ser179, Ser244. PMID 15850461
32. [this protein] destabilizes UBE2J1 by phosphorylation at Ser184. PMID 24020373
33. [this protein] down-regulates the activity of YWHAZ by phosphorylation at Ser58. PMID 12861023
34. [this protein] down-regulates the activity of ZFP36 by phosphorylation at Ser184, Ser60, Ser66, Ser113, Ser186. PMID 14688255
35. [this protein] down-regulates ZFP36L1 by phosphorylation at Ser203, Ser54, Ser92. PMID 18326031
36. [this protein] acts, with unknown effect, on ARPC5 by phosphorylation at Ser77. PMID 12829704
37. [this protein] acts, with unknown effect, on EEF2K by phosphorylation at Ser377. PMID 12171600
38. [this protein] acts, with unknown effect, on LSP1 by phosphorylation at Ser204, Ser252. PMID 8995217
39. [this protein] acts, with unknown effect, on RTN4 by phosphorylation at Ser107. PMID 16095439
40. [this protein] acts, with unknown effect, on SRF by phosphorylation at Ser103. PMID 10318869
41. [this protein] acts, with unknown effect, on TSC2 by phosphorylation at Ser1254. PMID 12582162

Regulator: MAPKAPK2
Identifier: P49137
Protein name: MAP kinase-activated protein kinase 2